Data on one enzyme class from the literature (BRENDA)
Reaction: 2-oxopropanal + H2O + O2 = pyruvate + H2O2

Kersten, P.J.; Kirk, T.K. Involvement of a new enzyme, glyoxal oxidase, in extracellular H2O2 production by Phanerochaete chrysosporium (1987), J. Bacteriol., 169, 2195-2201.
Organisms: Phanerodontia chrysosporium
Substrates and products: acetaldehyde + H2O + O2 -> acetate + H2O2 (61% activity compared to methylglyoxal); acetol + H2O + O2 -> ? (4% activity compared to methylglyoxal); dihydroxyacetone + H2O + O2 -> ? (26% activity compared to methylglyoxal); DL-glyceraldehyde + H2O + O2 -> ? (25% activity compared to methylglyoxal); formaldehyde + H2O + O2 -> formate + H2O2 (54% activity compared to methylglyoxal); glycolaldehyde + H2O + O2 -> hydroxyacetate + H2O2 (69% activity compared to methylglyoxal); glyoxal + H2O + O2 -> ? (45% activity compared to methylglyoxal); glyoxylic acid + H2O + O2 -> ? (27% activity compared to methylglyoxal); methylglyoxal + H2O + O2 -> methylglyoxylate + H2O2 (100% activity); less than 2% activity with D-cellobiose, D-glucose, D-galactose, D-xylose, glycerol, hydroxypyruvic acid, pyruvic acid, ethylene glycol, oxalic acid, and methanol
pH optimum: 6
pH range: 4.5-6 (glyoxal oxidase activity is approximately 50% of its maximum at pH 4.5)

Kersten, P.J.; Witek, C.; vanden Wymelenberg, A.; Cullen, D. Phanerochaete chrysosporium glyoxal oxidase is encoded by two allelic variants: structure, genomic organization, and heterologous expression of glx1 and glx2 (1995), J. Bacteriol., 177, 6106-6110.
Organisms: Phanerodontia chrysosporium, Phanerodontia chrysosporium BKM-F-1767
pI: 5 (isoelectric focusing) [Phanerodontia chrysosporium]; 5.1 (isoelectric focusing) [Phanerodontia chrysosporium]
Cloning: expressed in Aspergillus nidulans [Phanerodontia chrysosporium]

Whittaker, M.M.; Kersten P.J.; Nakamura, N.; Sanders-Loehr, J.; Schweizer, E.S.; Whittaker, J.W. Glyoxal oxidase from Phanerochaete chrysosporium is a new radical-copper oxidase (1996), J. Biol. Chem., 271, 681-687.
Organisms: Phanerodontia chrysosporium
Substrates and products: methylglyoxal + H2O + O2 -> methylglyoxylate + H2O2
Metals and ions: Cu2+ (0.7-0.8 equivalents of Cu2+ per mol enzyme)
Activators (+): purified native glyoxal oxidase is catalytically inactive, but can be oxidatively activated by lignin peroxidase molybdicyanide (K3Mo(CN)8) or hexachloroiridate (Na2IrCl6), or Mn3+ EDTA
Inhibitors (-): phosphate (millimolar inhibitor)
Ki: 1 mM for phosphate (at pH 6.0, temperature not specified in the publication); 5.1 mM for phosphate (at pH 4.5, temperature not specified in the publication)
Cloning: expressed in Aspergillus nidulans

Son, Y.L.; Kim, H.Y.; Thiyagarajan, S.; Xu, J.J.; Park, S.M. Heterologous expression of Phanerochaete chrysoporium glyoxal oxidase and its application for the coupled reaction with manganese peroxidase to decolorize malachite green (2012), Mycobiology, 40, 258-262.
Organisms: Phanerodontia chrysosporium, Phanerodontia chrysosporium BKM-F-1767
Natural substrates and products: methylglyoxal + H2O + O2 -> methylglyoxylate + H2O2 [Phanerodontia chrysosporium, Phanerodontia chrysosporium BKM-F-1767]
Subunits: x * 70000, SDS-PAGE [Phanerodontia chrysosporium]
Molecular weight: 70000 Da (x * 70000, SDS-PAGE) [Phanerodontia chrysosporium]
pH optimum: 5 [Phanerodontia chrysosporium]
pH range: 4-6 (more than 30% activity at pH 4.0 and 6.0, no activity at pH 3.0 and above pH 7.0) [Phanerodontia chrysosporium]
Temperature optimum: 30 °C [Phanerodontia chrysosporium]
Temperature range: 20-50 °C (about 35% activity at 20°C, 100% activity at 30°C, about 95% activity at 40°C, and about 40% activity at 50°C. Less than 20% activity between 60 and 80°C) [Phanerodontia chrysosporium]
Cloning: expressed in Pichia pastoris strain GS115 [Phanerodontia chrysosporium]
Purification: Ni2+-Histag column chromatography, and gel filtration [Phanerodontia chrysosporium]

Kersten, P.J. Glyoxal oxidase of Phanerochaete chrysosporium: its characterization and activation by lignin peroxidase (1990), Proc. Natl. Acad. Sci. USA, 87, 2936-2940.
Organisms: Phanerodontia chrysosporium, Phanerodontia chrysosporium BKM-F-1767
Natural substrates and products: 2-oxopropanal + H2O + O2 -> pyruvate + H2O2 [Phanerodontia chrysosporium, Phanerodontia chrysosporium BKM-F-1767]; glyoxal + H2O + O2 -> glyoxylate + H2O2 [Phanerodontia chrysosporium, Phanerodontia chrysosporium BKM-F-1767]
Substrates and products: acetaldehyde + H2O + O2 -> ? (5.7% activity compared to methylglyoxal) [Phanerodontia chrysosporium, Phanerodontia chrysosporium BKM-F-1767]; dihydroxyacetone + H2O + O2 -> ? (1.6% activity compared to methylglyoxal) [Phanerodontia chrysosporium, Phanerodontia chrysosporium BKM-F-1767]; DL-glyceraldehyde + H2O + O2 -> ? (1.1% activity compared to methylglyoxal) [Phanerodontia chrysosporium]; formaldehyde + H2O + O2 -> ? (3.6% activity compared to methylglyoxal) [Phanerodontia chrysosporium]; glycolaldehyde + H2O + O2 -> ? (8.1% activity compared to methylglyoxal) [Phanerodontia chrysosporium]; glyoxal + H2O + O2 -> ? (3.3% activity compared to methylglyoxal) [Phanerodontia chrysosporium]; glyoxylic acid + H2O + O2 -> ? (12.4% activity compared to methylglyoxal) [Phanerodontia chrysosporium]; methylglyoxal + H2O + O2 -> methylglyoxylate + H2O2 (100% activity) [Phanerodontia chrysosporium, Phanerodontia chrysosporium BKM-F-1767]
Metals and ions: Cu2+ (full activation takes more than 1 h with 1 mM CuSO4 at pH 6.0) [Phanerodontia chrysosporium]; no activation is observed with Mg2+, Zn2+, Fe2+, or Mn2+ [Phanerodontia chrysosporium]
KM: 0.64 mM for methylglyoxal (at pH 4.5 and 25°C) [Phanerodontia chrysosporium]; 1.3 mM for methylglyoxal (at pH 4.5 and 25°C) [Phanerodontia chrysosporium]
kcat: 198 s-1 for methylglyoxal (at pH 4.5 and 25°C) [Phanerodontia chrysosporium]
Subunits: monomer (1 * 68000, SDS-PAGE) [Phanerodontia chrysosporium]
Molecular weight: 68000 Da (1 * 68000, SDS-PAGE) [Phanerodontia chrysosporium]
pI: 4.7 (isoelectric focusing) [Phanerodontia chrysosporium]; 4.9 (isoelectric focusing) [Phanerodontia chrysosporium]
Purification: DEAE Bio-Gel A column chromatography [Phanerodontia chrysosporium]

Kersten, P.J; Cullen, D.; Proc. Natl. Acad. Sci. USA 90, 7411-7413 (1993) Cloning and characterization of cDNA encoding glyoxal oxidase, a H2O2-producing enzyme from the lignin-degrading basidiomycete Phanerochaete chrysosporium
Organisms: Phanerodontia chrysosporium, Phanerodontia chrysosporium BKM-F-1767
Natural substrates and products: glyoxal + H2O + O2 -> glyoxylate + H2O2 [Phanerodontia chrysosporium, Phanerodontia chrysosporium BKM-F-1767]
Post-translational modification: glycoprotein (five potential N-glycosylation sites (Asn-Xaa-Ser/Thr) are indicated at Asn11, Asn24, Asn78, Asn209, and Asn399) [Phanerodontia chrysosporium]
Subunits: x * 57000, calculated from amino acid sequence [Phanerodontia chrysosporium]
Molecular weight: 57000 Da (x * 57000, calculated from amino acid sequence) [Phanerodontia chrysosporium]
pI: 5.1 (calculated from amino acid sequence) [Phanerodontia chrysosporium]

Kadowaki, M.A.S.; Ortiz de Godoy, M.; Kumagai, P.S.; da Costa-Filho, A.J.; Mort, A.; Prade, R.A.; Polikarpov, I. Characterization of a new glyoxal oxidase from the thermophilic fungus Myceliophthora thermophila M77 hydrogen peroxide production retained in 5-hydroxymethylfurfural oxidation (2018), Catalysts, 8, 476 .
Organisms: Thermothelomyces thermophilus, Thermothelomyces thermophilus DSM 1799
Substrates and products: 5-hydroxymethylfurfural + H2O + O2 -> 2,5-diformylfuran + H2O2 [Thermothelomyces thermophilus, Thermothelomyces thermophilus DSM 1799]; formaldehyde + H2O + O2 -> formate + H2O2 (4% of the activity with 5-hydroxymethylfurfural) [Thermothelomyces thermophilus, Thermothelomyces thermophilus DSM 1799]; glycerol + H2O + O2 -> ? + H2O2 (16% of the activity with 5-hydroxymethylfurfural) [Thermothelomyces thermophilus, Thermothelomyces thermophilus DSM 1799]; methylglyoxal + H2O + O2 -> methylglyoxylate + H2O2 (96% of the activity with 5-hydroxymethylfurfural) [Thermothelomyces thermophilus, Thermothelomyces thermophilus DSM 1799]; no substrates: furfural, 2,5-diformylfuran, glutaraldehyde [Thermothelomyces thermophilus, Thermothelomyces thermophilus DSM 1799]
Metals and ions: copper (protein contains a radical-coupled copper complex, a mononuclear Cu(II) center with an axial coordination) [Thermothelomyces thermophilus]
KM: 12.8 mM for methylglyoxal (pH 6, 50°C) [Thermothelomyces thermophilus]; 20.2 mM for 5-hydroxymethylfurfural (pH 6, 50°C) [Thermothelomyces thermophilus]; 471.3 mM for glycerol (pH 6, 50°C) [Thermothelomyces thermophilus]
kcat: 12.6 s-1 for methylglyoxal (pH 6, 50°C) [Thermothelomyces thermophilus]; 15.9 s-1 for 5-hydroxymethylfurfural (pH 6, 50°C) [Thermothelomyces thermophilus]; 34.1 s-1 for glycerol (pH 6, 50°C) [Thermothelomyces thermophilus]
kcat/KM: 0.07 mM-1 s-1 for glycerol (pH 6, 50°C) [Thermothelomyces thermophilus]; 0.86 mM-1 s-1 for 5-hydroxymethylfurfural (pH 6, 50°C) [Thermothelomyces thermophilus]; 0.99 mM-1 s-1 for methylglyoxal (pH 6, 50°C) [Thermothelomyces thermophilus]
pH optimum: 6 [Thermothelomyces thermophilus]
Temperature optimum: 50 °C [Thermothelomyces thermophilus]
Thermal stability: 70 °C (15 min, 50% loss of activity) [Thermothelomyces thermophilus]
Crystal structure: homology modeling of structure. An N-terminal beta-propeller structure containing the catalytic copper center is linked to a C-terminal immunoglobulin-like domain, with both domains being involved in forming the active site. Residues His804, His889, and Tyr803 compose the first-shell coordination of the copper ion and Cys522-Tyr581 stabilize the free-radical species [Thermothelomyces thermophilus]

Wohlschlager, L.; Csarman, F.; Zrilic, M.; Seiboth, B.; Ludwig, R. Comparative characterization of glyoxal oxidase from Phanerochaete chrysosporium expressed at high levels in Pichia pastoris and Trichoderma reesei (2021), Enzyme Microb. Technol., 145, 109748 .
Organisms: Phanerodontia chrysosporium
pH optimum: 6 (GLOX activity is highly affected by different buffer species)
Application: synthesis (efficient expression in Pichia pastoris and Trichoderma reesei with subsequent purification by anion exchange and hydrophobic interaction chromatography. Both processes are suitable for the production of the target protein at high levels. GLOX produced in T. reesei carries mainly Man5 glycosylation while the enzyme produced in P. pastoris exhibits the typical high-mannose type N-glycosylation. The enzyme expressed in P. pastoris shows slightly higher specific activities which correlates with the higher copper loading of 65.5 % compared to 51.9 % for the protein from T. reesei)

Crutcher, F.K.; Moran-Diez, M.E.; Krieger, I.V.; Kenerley, C.M. Effects on hyphal morphology and development by the putative copper radical oxidase glx1 in Trichoderma virens suggest a novel role as a cell wall associated enzyme (2019), Fungal Genet. Biol., 131, 103245 .
Organisms: Trichoderma virens
Metals and ions: Cu2+ (enzyme is a copper radical oxidase. Residues comprising the copper coordinating active site and the radical redox site are Cys228, Tyr272, Tyr495, His496, and His581)
Function: physiological function (silencing of the glx1 gene results in mutants with more than 90% expression reduction and the absence of glyoxal oxidase catalytic activity. The mutants show delayed hyphal growth, reduced colony and conidial hydrophobicity, but no changes in their biocontrol ability. Mutants exhibit a loss of growth directionality resulting in a curled phenotype that is eliminated in the presence of exogenous H2O2)
Subunits: x * 77000, SDS-PAGE

Enzyme: EC 1.2.3.15: (methyl)glyoxal oxidase.
Class: Oxidoreductases > Acting on the aldehyde or oxo group of donors > With oxygen as acceptor
Synonyms: GLOX, GLX, Glx1, GLX2, methylglyoxal oxidase
MetaCyc pathways: 5-hydroxymethylfurfural degradation
Kersten 1987, Protein: GLX (Q01772)
Kersten 1995, Protein: GLX (Q01772) [Phanerodontia chrysosporium, Phanerodontia chrysosporium BKM-F-1767]
Kersten 1995, Names used: GLOX [Phanerodontia chrysosporium]; Glx1 [Phanerodontia chrysosporium]; GLX2 [Phanerodontia chrysosporium]
Whittaker 1996, Protein: GLX (Q01772)
Whittaker 1996, Names used: methylglyoxal oxidase
Son 2012, Protein: GLX (Q01772) [Phanerodontia chrysosporium, Phanerodontia chrysosporium BKM-F-1767]
Son 2012, Names used: GLX [Phanerodontia chrysosporium]; Glx1 [Phanerodontia chrysosporium]; methylglyoxal oxidase [Phanerodontia chrysosporium]
Kersten 1990, Protein: GLX (Q01772) [Phanerodontia chrysosporium, Phanerodontia chrysosporium BKM-F-1767]
Kersten 1990, Names used: GLOX [Phanerodontia chrysosporium]
Kersten 1993, Protein: GLX (Q01772) [Phanerodontia chrysosporium, Phanerodontia chrysosporium BKM-F-1767]
Kersten 1993, Names used: GLOX [Phanerodontia chrysosporium]; Glx1 [Phanerodontia chrysosporium]
Kadowaki 2018, Protein: MYCTH_2294895 (G2Q335) [Thermothelomyces thermophilus, Thermothelomyces thermophilus DSM 1799]
Kadowaki 2018, Names used: GLOX [Thermothelomyces thermophilus]; MYCTH_2294895 [Thermothelomyces thermophilus]
Wohlschlager 2021, Protein: GLX (Q01772)
Wohlschlager 2021, Names used: GLOX
Crutcher 2019, Names used: Glx1